Intra- and intercellular modulation of melatonin synthesis
Neuromodulation of the Pineal Gland via Electrical Stimulation of Its Sympathetic Innervation Pathway. Susannah C. Lumsden, et al. Front Neurosci. 2020;14:264. PMC7145358, F3

Intra- and intercellular modulation of melatonin synthesis. NE binds to the ɑ1, ɑ2, and β1 adrenergic receptors on pinealocytes triggering a complex myriad of intracellular molecular cascades that eventually regulate melatonin synthesis. Pinealocytes may engage in autocrine and/or paracrine regulation via glutamate release via mGluR3. Pinealocytes may also form a tripartite synapse with astrocytes and postganglionic sympathetic terminals. Blue arrows, upregulating melatonin synthesis; red arrows, downregulating melatonin synthesis; black arrows, mixed or unclear effects on melatonin synthesis. 5-HT, 5-hydroxytryptamine; 5-HTP, 5-hydroxytryptophan; AA, arachidonic acid; AANAT, aralkylamine N-acetyltransferase; AC, adenylate cyclase; AMPA, α-amino-3-hydroxy-5-methyl-4-isoxazolepropionic acid receptor; ATP, adenosine triphosphate; ɑ1-AR, ɑ1-adrenoreceptor; ɑ2-AR, ɑ2-adrenoreceptor; BKCa2+, large-conductance Ca2+–activated K+channel; CACC, Ca2+activated Cl– channels; CaM, calcium binding protein calmodulin; cAMP, cyclic guanosine monophosphate; CBP, CREB-binding protein; cGMP, cyclic guanosine monophosphate; CRE, cAMP response element; CREB, cAMP response element binding protein; DAG, diacylglycerol; ER, endoplasmic reticulum; GC, guanylate cyclase; Glut, glutamate; iGluR1, ionotropic glutamate receptor 1; IP3, inositol trisphosphate; MAPK, mitogen-activated protein kinase MAPK; Mel, melatonin; mGluR3, metabotropic glutamate receptor 3; mGluR5, metabotropic glutamate receptor 5; nAChR, nicotinic acetylcholine receptor; NAS, N-acetylserotonin; NE, norepinephrine; NF-kβ, nuclear factor kappa-light-chain-enhancer of activated β cells; NO, nitric oxide; NOS, nitric oxide synthetase; PDE, phosphodiesterase; PKA, protein kinase A; PKC, protein kinase C; PKG, protein kinase G; PLA2, phospholipase A2; SKCa2+, small-conductance Ca2+–activated K+ channel; TNF- α, tumour necrosis factor – α; VDCC, voltage-dependent Ca2+ channels; β1-AR, β1-adrenoreceptor.

Automatic matches of the figure's words to Homo sapiens gene names (unchecked): GC, AANAT, ME1
Automatic matches of the figure's words to Mus musculus gene names (unchecked): Apk, Gc, ras, Aanat, Me1
